validone (cpd25780) in ModelSEED biochemistry

formula C7H12O5, charge 0, mass 176.0; SMILES O=C1C[C@H](CO)[C@@H](O)[C@H](O)[C@H]1O; InChIKey ACVTTWBZLGNMCH-UMWONPOSSA-N

Synonyms: (2R,3S,4R,5R)-2,3,4-trihydroxy-5-(hydroxymethyl)cyclohexan-1-one

MetaCyc CPD-9666; ChEBI 111542

Consumed in:
- validone => 2 H+ + valienone (rxn25388)
- ATP + validone <=> ADP + H+ + validone-7-phosphate (rxn25390)